Regulon: MalR2 regulon
Species: Streptococcus pyogenes M1 GAS
Database: RegPrecise 3
Biological process: Maltose utilization; Maltodextrin utilization
Effector: Maltose
Regulator family: LacI
Regulator locus tag: SPy1297
Regulog: MalR2 - Streptococcaceae
Regulator type: Transcription factor
Size: 6 genes in 1 operons
Method: comparative genomics reconstruction; positions are relative to the first gene's start codon

Regulated operons:
Operon malX-amyB-amyA-malC-malD-malA
  Site: TAACTTAAACGTTTAAGTTT at -141 (score 7.3)
  malX (SPy1306): Maltose/maltodextrin ABC transporter, substrate-binding protein
  amyB (SPy1304): Neopullulanase (EC 3.2.1.135)
  amyA (SPy1302): Cyclodextrin glucanotransferase( EC:2.4.1.19 )
  malC (SPy1301): Maltose/maltodextrin ABC transporter, permease protein 1
  malD (SPy1299): Maltose/maltodextrin ABC transporter, permease protein 2
  malA (SPy1298): Maltodextrose utilization protein MalA
